Cell Junctions;Nuclear speckles
Organism: Homo sapiens
Source: HPA subcellular, main location

Members (2):
1. CCDC85C, KCNK13